# CDP-1,2-diacyl-sn-glycerol

SwissLipids class SLM:000000084.
Abbreviation: CDP-DAG
Parent class: CDP-Glycerols
Formula: C14H17N3O15P2R2
SMILES: Nc1ccn([C@@H]2O[C@H](COP([O-])(=O)OP([O-])(=O)OC[C@@H](COC([*])=O)OC([*])=O)[C@@H](O)[C@H]2O)c(=O)n1
ChEBI: CHEBI:58332
Lipid structures in the class: 7056
PMIDs: 16547353, 20485265, 23623749, 29253589, 8557688, 9407135, 9462830, 9880566